MNXR165590: diacylglycerol--sterol O-acyltransferase

Reaction: a 1,2-diacyl-sn-glycerol (MNXM1108364) + a sterol (MNXM740643) = a 1-acyl-sn-glycerol (MNXM733606) + a sterol ester (MNXM738601)
Not balanced or not checked.
Compounds:
- a 1,2-diacyl-sn-glycerol (MNXM1108364; chebi:17815), C5H6O5*2, charge 0, SMILES [*]C(=O)OC[C@H](CO)OC([*])=O
- a sterol (MNXM740643; chebi:15889), C19H31O*, charge 0, SMILES [*]C1CCC2C3CCC4CC(O)CCC4(C)C3CCC12C
- a 1-acyl-sn-glycerol (MNXM733606; chebi:64683), C4H7O4*, charge 0, SMILES [*]C(=O)OC[C@@H](O)CO
- a sterol ester (MNXM738601; chebi:35915), C20H30O2*2, charge 0, SMILES [*]C(=O)OC1CCC2(C)C(CCC3C4CCC([*])C4(C)CCC32)C1
EC numbers: 2.3.1.73 (diacylglycerol--sterol O-acyltransferase)

The same reaction in each source database:
- Rhea 13301: a sterol + a 1,2-diacyl-sn-glycerol = a sterol ester + a 1-acyl-sn-glycerol
